Reaction: Phosphoenolpyruvate + CO2 + dGDP <-> dGTP + Oxaloacetate (SABIO-RK)

Ascaris suum: phosphoenolpyruvate carboxykinase (GTP) (EC 4.1.1.32).
  dGDP + Phosphoenolpyruvate + CO2 => Oxaloacetate + dGTP; recombinant; pH 7.4, 25 °C; concentration(Phosphoenolpyruvate) 0.004 M, Km(dGDP) 5.3e-05 ± 5e-06 M, kcat 4.55 ± 0.1 s^-1, kcat/Km(dGDP) 8.583e+04 ± 8333 M^-1 s^-1, concentration(CO2) 0.05 M
Ascaris suum: phosphoenolpyruvate carboxykinase (GTP) (EC 4.1.1.32), PEPCK (Q05893). Source: Role of cysteine 306 in the catalytic mechanism of Ascaris suum phosphoenolpyruvate carboxykinase (PMID 12127066).
  Phosphoenolpyruvate + CO2 + dGDP => Oxaloacetate + dGTP
  Oxaloacetate + dGTP => CO2 + Phosphoenolpyruvate + dGDP; recombinant; pH 7.4, 25 °C; concentration(Oxaloacetate) 0.002 M, kcat/Km(dGTP) 3233 ± 683.3 M^-1 s^-1, kcat 3.4 ± 0.1333 s^-1, Km(dGTP) 0.00105 ± 7e-05 M
  dGTP + Oxaloacetate => Phosphoenolpyruvate + CO2 + dGDP